TEA domain transcription factor 4
Class: protein
Family: TEAD (transcriptional enhanced associate domain) transcription factors
Genes: human TEAD4; mouse Tead4; rat Tead4

Ligands:
- GNE-7883 (inhibitor, binding; pIC50 7.5; human; PMID 37277530)
- IAG933 (inhibitor, binding; human; PMID 38565920)